Possible Homo sapiens genes, matched automatically to the figure's text: ATM, TAB1, LCK, ZAP70, CGAS, TNF, TERT, STAT1, STAT3

Caption: T cell senescence‐related signaling pathways. Hypoxia‐driven cAMP can be transferred to T cells, inducing DNA damage via PKA–CREB pathway activation. Glucose competition could trigger ATM‐related DNA damage, induce ERK1/2 and P38 pathways, and interacts with STAT1/3, leading to T‐cell senescence. The downregulation of TCR signaling can trigger the activation of P38 pathway while inhibiting the PI3K‐AKT–mTOR signaling pathway. This leads to the inactivation of autophagy and the induction of mitochondrial dysfunction in senescent T cells. The cGAS–STING pathway also modulates the secretion of SASP factors. Treg cell, regulatory T cell; TCR, T cell receptor; SASP, senescence‐associated secretory phenotype
Paper: The crosstalk between senescence, tumor, and immunity: molecular mechanism and therapeutic opportunities. Zehua Wang, et al. MedComm (2020). 2025 Jan;6(1). PMC11731108, F2
Pathway figure: T cell senescence‐related signaling pathways
